# Celgosivir hydrochloride (USAN)
KEGG drug D03433

Properties:
- Formula: C12H21NO5. HCl
- Exact mass: 295.1187
- Mol weight: 295.76

Efficacy:
- Antiviral, Maturation inhibitor

Targets:
- HCV envelope glycoprotein

Pathways of the targets:
- Viral genome structure (ko03230)
- Hepatitis C (ko05160)

Class:
- Antiviral
- DG03198  Anti-HCV agent
- DG01962  alpha-Glucosidase inhibitor, antiviral

Classification:
- Drug groups > Antiviral > DG03198  Anti-HCV agent > DG01962  alpha-Glucosidase inhibitor, antiviral
- Antimicrobials > Antivirals > Virus maturation inhibitor > HCV maturation inhibitor

Comment:
- Maturation inhibitor
- Indolizidine alkaloid derivative
- Castanospermine analog

Cross-references:
- CAS: 141117-12-6
- PubChem: 17397573
- LigandBox: D03433
